C18-Ceramide-1-P transport enabled by CPTP (Human)
Organism: Homo sapiens
Type: Gene Ontology causal activity model

Activities:
1. ceramide 1-phosphate transfer activity, enabled by CPTP [direct assay: PMID 23863933]
   N-oleoylsphingosine 1-phosphate(2-) (located in trans-Golgi network membrane) => N-oleoylsphingosine 1-phosphate(2-) (located in plasma membrane) [PMID 23863933]
   occurs in: trans-Golgi network membrane [PMID 23863933]
   part of: ceramide 1-phosphate transport [PMID 23863933]

Gene products: CPTP